MNXR181233: alcohol dehydrogenase [NAD(P)+]

Reaction: NADH (MNXM10) + Phellandral (MNXM74856) = (S)-(-)-citronellol (MNXM1370709) + NAD(+) (MNXM8)
Not balanced or not checked.
Compounds:
- NADH (MNXM10; chebi:57945), C21H27N7O14P2, charge -2, SMILES NC(=O)C1=CN([C@@H]2O[C@H](COP(=O)([O-])OP(=O)([O-])OC[C@H]3O[C@@H](N4C=NC5=C4N=CN=C5N)[C@H](O)[C@@H]3O)[C@@H](O)[C@H]2O)C=CC1
- Phellandral (MNXM74856; chebi:167401), C10H16O, charge 0, SMILES CC(C)C1CC=C(C=O)CC1
- (S)-(-)-citronellol (MNXM1370709; chebi:88), C10H20O, charge 0, SMILES CC(C)=CCC[C@H](C)CCO
- NAD(+) (MNXM8; chebi:57540), C21H26N7O14P2, charge -1, SMILES NC(=O)C1=CC=C[N+]([C@@H]2O[C@H](COP(=O)([O-])OP(=O)([O-])OC[C@H]3O[C@@H](N4C=NC5=C4N=CN=C5N)[C@H](O)[C@@H]3O)[C@@H](O)[C@H]2O)=C1
EC numbers: 1.1.1.71 (alcohol dehydrogenase [NAD(P)(+)])

The same reaction in each source database:
- ModelSEED rxn35897 (alcohol dehydrogenase [NAD(P)+]; ALCOHOL-DEHYDROGENASE-NADP+-RXN.c.metaexp.CPD-12467_CPD-7980_NAD_NADH; alcohol dehydrogenase [NAD(P)]; alcohol:NAD(P)+ oxidoreductase; aldehyde reductase (NADPH/NADH); retinal reductase): NAD + (-)-Citronellol = NADH + 3 H+ + 4-isopropylcyclohexenecarbaldehyde
